CPG-oligonucleotide
Mus musculus, Comparative Toxicogenomics Database, MeSH C408982

CPG-oligonucleotide results in decreased expression of mRNA:
- Brca2, Chaf1a, Chaf1b, Chek1, Cinp, Clspn, Cul4a, Dclre1b, Ddb1, Exo1, Fanca, Fancb, Fancd2, Fanci, Fancm, Fen1, Gtf2h5, H2ax, Hus1, Ints3, Lig1, Mlh1, Mpg, Msh6, Neil3, Parp1, Pole, Polh, Poln, Rad51ap1, Rad54l, Rbx1, Recql, Rev3l, Rnf168, Rtel1, Topbp1, Trank1, Uhrf1, Usp10, Xpc, Xrcc2, Xrcc6 (PMID 21878529)

CPG-oligonucleotide results in increased expression of mRNA:
- Brip1, Chaf1a, Clspn, Cry1, Cry2, Eme1, Esco2, Fanca, Fbxo6, H2ax, Hspa1a, Hspa1b, Nabp1, Neil3, Ogg1, Polb, Pole, Poli, Pttg1, Rad51, Rad54b, Rnf168, Smg1, Topbp1, Trex1, Uhrf1, Ung, Wrnip1, Xpa (PMID 21878529)
- CXCL8, Tlr9 (PMID 22595112)
- Mmp13 (PMID 23331101)
- Tnf (PMID 22771370)

CPG-oligonucleotide results in increased phosphorylation of protein:
- Atf2, Jun, Map2k4 (PMID 9799232)
- Mapk1, Mapk3 (PMID 23331101)

CPG-oligonucleotide results in increased expression of protein:
- CXCL8, Tlr9 (PMID 22595112)
- Hspa1b (PMID 17046822)
- Ptgs2 (PMID 16116226)
- Tnf (PMID 22771370)

CPG-oligonucleotide results in increased secretion of protein:
- Il6, Tnf (PMID 9799232)
- Mmp13 (PMID 23331101)

CPG-oligonucleotide results in increased activity of protein:
- Casp3 (PMID 17046822)

Interactions in context:
- Quercetin inhibits the reaction [CPG-oligonucleotide affects the localization of AIFM1 protein] (PMID 17046822)
- Quercetin inhibits the reaction [CPG-oligonucleotide results in increased expression of BCL2L1 protein] (PMID 17046822)
- 3-(4-methylphenylsulfonyl)-2-propenenitrile inhibits the reaction [CPG-oligonucleotide results in increased expression of CXCL8] (PMID 22595112)
- Chloroquine inhibits the reaction [CPG-oligonucleotide results in increased expression of CXCL8] (PMID 22595112)
- pyrrolidine dithiocarbamic acid inhibits the reaction [CPG-oligonucleotide results in increased expression of CXCL8] (PMID 22595112)
- Tosylphenylalanyl Chloromethyl Ketone inhibits the reaction [CPG-oligonucleotide results in increased expression of CXCL8] (PMID 22595112)
- U 0126 inhibits the reaction [CPG-oligonucleotide results in increased expression of CXCL8] (PMID 22595112)
- HLA-B gene polymorphism results in increased susceptibility to [CPG-oligonucleotide co-treated with abacavir] (PMID 29319822)
- 2-(4-morpholinyl)-8-phenyl-4H-1-benzopyran-4-one inhibits the reaction [CPG-oligonucleotide results in increased expression of HSPA1B protein] (PMID 17046822)
- Quercetin inhibits the reaction [CPG-oligonucleotide results in increased expression of HSPA1B protein] (PMID 17046822)
- Chloroquine inhibits the reaction [CPG-oligonucleotide results in increased secretion of IL6 protein] (PMID 9799232)
- 3-(4-methylphenylsulfonyl)-2-propenenitrile inhibits the reaction [CPG-oligonucleotide results in increased secretion of MMP13 protein] (PMID 23331101)
- Chloroquine inhibits the reaction [CPG-oligonucleotide results in increased expression of MMP13 mRNA] (PMID 23331101)
- Chloroquine inhibits the reaction [CPG-oligonucleotide results in increased secretion of MMP13 protein] (PMID 23331101)
- MYD88 protein inhibits the reaction [CPG-oligonucleotide results in increased expression of MMP13 mRNA] (PMID 23331101)
- MYD88 protein inhibits the reaction [CPG-oligonucleotide results in increased secretion of MMP13 protein] (PMID 23331101)
- pyrrolidine dithiocarbamic acid inhibits the reaction [CPG-oligonucleotide results in increased secretion of MMP13 protein] (PMID 23331101)
- U 0126 inhibits the reaction [CPG-oligonucleotide results in increased expression of MMP13 mRNA] (PMID 23331101)
- U 0126 inhibits the reaction [CPG-oligonucleotide results in increased secretion of MMP13 protein] (PMID 23331101)
- CPG-oligonucleotide binds to and results in increased activity of TLR9 protein (PMID 21878529)
- Chloroquine inhibits the reaction [CPG-oligonucleotide results in increased secretion of TNF protein] (PMID 9799232)
- Citrinin promotes the reaction [CPG-oligonucleotide results in increased expression of TNF mRNA] (PMID 22771370)
- Citrinin promotes the reaction [CPG-oligonucleotide results in increased expression of TNF protein] (PMID 22771370)
- SB 203580 inhibits the reaction [CPG-oligonucleotide results in increased secretion of TNF protein] (PMID 9799232)

Effects on cell and tissue processes:
- CPG-oligonucleotide results in increased positive regulation of ERK1 and ERK2 cascade, in Odontoblasts, Cell Line (PMID 22595112)
- CPG-oligonucleotide results in increased positive regulation of NF-kappaB transcription factor activity, in Odontoblasts, Cell Line (PMID 22595112)
- MYD88 gene mutant form inhibits the reaction [CPG-oligonucleotide results in increased positive regulation of NF-kappaB transcription factor activity], in Odontoblasts, Cell Line (PMID 22595112)
- NFKBIA gene mutant form inhibits the reaction [CPG-oligonucleotide results in increased positive regulation of NF-kappaB transcription factor activity], in Odontoblasts, Cell Line (PMID 22595112)
